Curated chemical-gene interactions, Comparative Toxicogenomics Database
Organism: Rattus norvegicus

Effects on cell and tissue processes:
- the compound results in decreased xenobiotic glucuronidation, in Microsomes, Liver (PMID 25393417)
- [the compound results in decreased xenobiotic glucuronidation] which results in decreased glucuronidation of Zidovudine, in Microsomes, Liver (PMID 25393417)

Compound: 4'-hydroxywarfarin (MeSH C059853)
